nornuciferine
Homo sapiens, Comparative Toxicogenomics Database, MeSH C002753

Nornuciferine results in decreased activity of protein:
- CYP2D6 (PMID 24561383)

Effects on cell and tissue processes:
- nornuciferine analog inhibits the reaction [[osteum affects triglyceride metabolic process] which results in increased abundance of Triglycerides], in Hep G2 Cells (PMID 33596472)
- nornuciferine inhibits the reaction [[osteum affects triglyceride metabolic process] which results in increased abundance of Triglycerides], in Hep G2 Cells (PMID 33596472)
